MNXR197607: reaction in the MetaNetX namespace

Reaction: 4 D-alanine + a peptidoglycan with D,D cross-links  (mycobacteria) = a nascent peptidoglycan (mycobacteria) + a peptidoglycan internal segment (mycobacteria) + 3 H2O
Not balanced or not checked.
Compounds:
- D-alanine (MNXM1105731; chebi:57416), C3H7NO2, charge 0, SMILES C[C@@H]([NH3+])C(=O)[O-]
- a peptidoglycan with D,D cross-links  (mycobacteria) (MNXM15410; metacycM:CPD-12000), C198H307N28O87P2*3, charge -10, SMILES [*]O[C@@H]1O[C@H](CO)[C@@H](O[C@@H]2O[C@H](CO)[C@@H](O[C@@H]3O[C@H](CO)[C@@H](O[C@@H]4O[C@H](CO)[C@@H](O[*])[C@H](O)[C@H]4NC(C)=O)[C@H](O[C@H](C)C(=O)N[C@@H](C)C(=O)N[C@H](CCC(=O)N[C@@H](CCC[C@@H](NC(=O)[C@@H](C)NC(=O)[C@@H](CCC[C@@H]([NH3+])C(=O)[O-])NC(=O)CC[C@@H](NC(=O)[C@H](C)NC(=O)[C@@H](C)O[C@@H]4[C@@H](NC(C)=O)[C@H](O[C@H]5[C@H](O)[C@@H](NC(C)=O)[C@H](O[C@H]6[C@H](O[C@H](C)C(=O)N[C@@H](C)C(=O)N[C@H](CCC(=O)N[C@@H](CCC[C@@H]([NH3+])C(=O)[O-])C(=O)N[C@H](C)C(=O)[O-])C(=O)[O-])[C@@H](NC(C)=O)[C@@H](OP(=O)([O-])OP(=O)([O-])OC/C=C(/C)CC/C=C(/C)CC/C=C(/C)CC/C=C(/C)CC/C=C(/C)CC/C=C(/C)CC/C=C(/C)CC/C=C(\C)CC/C=C(\C)CCC=C(C)C)O[C@@H]6CO)O[C@@H]5CO)O[C@H](CO)[C@H]4O[C@@H]4O[C@H](CO)[C@@H](O[*])[C@H](O)[C@H]4NC(C)=O)C(=O)[O-])C(=O)[O-])C(=O)N[C@H](C)C(=O)[O-])C(=O)[O-])[C@H]3NC(C)=O)[C@H](O)[C@H]2NC(C)=O)[C@H](O[C@H](C)C(=O)N[C@@H](C)C(=O)N[C@H](CCC(=O)N[C@@H](CCC[C@@H]([NH3+])C(=O)[O-])C(=O)N[C@H](C)C(=O)[O-])C(=O)[O-])[C@H]1NC(C)=O
- a nascent peptidoglycan (mycobacteria) (MNXM1562750; metacycM:CPD-24794), C130H205N16O49P2*, charge -6, SMILES [*]O[C@H]1[C@H](O)[C@@H](NC(C)=O)[C@H](O[C@H]2[C@H](O[C@H](C)C(=O)N[C@@H](C)C(=O)N[C@H](CCC(=O)N[C@@H](CCC[C@@H]([NH3+])C(=O)[O-])C(=O)N[C@H](C)C(=O)N[C@H](C)C(=O)[O-])C(=O)[O-])[C@@H](NC(C)=O)[C@H](O[C@H]3[C@H](O)[C@@H](NC(C)=O)[C@H](O[C@H]4[C@H](O[C@H](C)C(=O)N[C@@H](C)C(=O)N[C@H](CCC(=O)N[C@@H](CCC[C@@H]([NH3+])C(=O)[O-])C(=O)N[C@H](C)C(=O)N[C@H](C)C(=O)[O-])C(=O)[O-])[C@@H](NC(C)=O)[C@@H](OP(=O)([O-])OP(=O)([O-])OC/C=C(/C)CC/C=C(/C)CC/C=C(/C)CC/C=C(/C)CC/C=C(/C)CC/C=C(/C)CC/C=C(/C)CC/C=C(\C)CC/C=C(\C)CCC=C(C)C)O[C@@H]4CO)O[C@@H]3CO)O[C@@H]2CO)O[C@@H]1CO
- a peptidoglycan internal segment (mycobacteria) (MNXM1562751; metacycM:CPD-24795), C80H124N16O43*2, charge -4, SMILES [*]O[C@@H]1O[C@H](CO)[C@@H](O[C@@H]2O[C@H](CO)[C@@H](O[C@@H]3O[C@H](CO)[C@@H](O[C@@H]4O[C@H](CO)[C@@H](O[*])[C@H](O)[C@H]4NC(C)=O)[C@H](O[C@H](C)C(=O)N[C@@H](C)C(=O)N[C@H](CCC(=O)N[C@@H](CCC[C@@H]([NH3+])C(=O)[O-])C(=O)N[C@H](C)C(=O)N[C@H](C)C(=O)[O-])C(=O)[O-])[C@H]3NC(C)=O)[C@H](O)[C@H]2NC(C)=O)[C@H](O[C@H](C)C(=O)N[C@@H](C)C(=O)N[C@H](CCC(=O)N[C@@H](CCC[C@@H]([NH3+])C(=O)[O-])C(=O)N[C@H](C)C(=O)N[C@H](C)C(=O)[O-])C(=O)[O-])[C@H]1NC(C)=O
- H2O (WATER; mnx:WATER), H2O, charge 0, SMILES [H]O[H]

The same reaction in each source database:
- MetaCyc RXN-11031: a nascent peptidoglycan (mycobacteria) + a peptidoglycan internal segment (mycobacteria) + 3 H2O => a peptidoglycan with D,D cross-links  (mycobacteria) + 4 D-alanine
